GMP biosynthesis in Dehalococcoides mccartyi (strain CBDB1)

Class: Purine metabolism

Sub-pathway: GMP from XMP (L-Gln route)
Step 1 of 1: GMP synthase [glutamine-hydrolyzing], gene guaA (cbdbA817), UniProt Q3ZXH7, EC 6.3.5.2
  XMP + L-glutamine + ATP + H2O = GMP + L-glutamate + AMP + diphosphate + 2 H(+) [RHEA:11680]
  Evidence for the pathway: by sequence model
